Organism: Escherichia coli K-12 MG1655
General function: transmembrane transport
Specific function: Part of the sfmACDHF fimbrial operon. Could contribute to adhesion to various surfaces in specific environmental niches. Increases adhesion to eukaryotic T24 bladder epithelial cells in the absence of fim genes. Probably involved in the export and assembly of fimbrial subunits across the outer membrane.

## Gene Ontology
Function: cell outer membrane; fimbrial usher porin activity; integral component of membrane; pilus assembly; pilus organization; transmembrane transport

Protein: Outer membrane usher protein SfmD (sfmD, b0532, UniProt P77468)